Organism: Delftia acidovorans (strain DSM 14801 / SPH-1)

Member: 3-demethoxyubiquinol 3-hydroxylase, gene coq7 (Daci_5683), UniProt A9BXN5, EC 1.14.99.60
  a 5-methoxy-2-methyl-3-(all-trans-polyprenyl)benzene-1,4-diol + AH2 + O2 = a 3-demethylubiquinol + A + H2O [RHEA:50908]
  Cofactors: Fe cation
  Location: Cell membrane; Peripheral membrane protein
  Evidence for the pathway: by sequence model
Regulator: Probable protein kinase UbiB, gene ubiB (Daci_5458), UniProt A9BP42, EC 2.7.-.-
  Location: Cell inner membrane; Single-pass membrane protein
  Function: Is probably a protein kinase regulator of UbiI activity which is involved in aerobic coenzyme Q (ubiquinone) biosynthesis.

Pathway: ubiquinone biosynthesis (cofactor biosynthesis) in Delftia acidovorans (strain DSM 14801 / SPH-1).
